yip2, yippee interacting protein 2 (Drosophila melanogaster)
============================================================

Lipid-related gene in the LIPID MAPS Proteome Database (LMP008970). Gene ID 34313. UniProt Q9VL70.

Synonyms: CG4600; Dmel\CG4600; Yip2
Map Location: 30E4-30E4
Similarity: Belongs to the thiolase family.
GO function: transferase activity, transferring acyl groups other than amino-acyl groups (IEA)
GO component: lipid particle (IDA); microtubule associated complex (IDA); mitochondrion (ISM)
Domains: Thiolase; Thiolase, C-terminal; Thiolase, N-terminal; Thiolase, active site; Thiolase, acyl-enzyme intermediate active site; Thiolase, conserved site; Thiolase-like; Thiolase-like, subgroup